Pathway figure: Curcumin Alleviates the Senescence of Canine Bone Marrow Mesenchymal Stem Cells during In Vitro Expansion by Activating the Autophagy Pathway
Paper: Curcumin Alleviates the Senescence of Canine Bone Marrow Mesenchymal Stem Cells during In Vitro Expansion by Activating the Autophagy Pathway. Jiaqiang Deng, et al. Int J Mol Sci. 2021 Nov;22(21):11356. PMC8583405, F7
Text mining of the figure suggests these Homo sapiens genes: SOX2, NANOG, ATG7, ATG12, ULK1
Text mining of the figure suggests these Mus musculus genes: Nanog, Atg7, Atg12, Ulk1

Caption: Schematic diagram of the replicative senescence of cBMSCs and the potential mechanisms by which Cur delays cBMSC senescence. cBMSCs (P6) inevitably acquire a senescent phenotype after in vitro expansion, such as a hypertrophic and flat morphology, the activation of cell cycle kinase inhibitors p16 and p21, a decreased expression of pluripotent transcription factors (SOX-2 and Nanog), an enhanced secretion of pro-inflammatory molecules (IL-6 and TNF-α), and an enhanced activity of SA-β-gal and intraluminal pH in lysosomes. Treatment with curcumin can delay the course of cBMSC senescence, while enhancing autophagic activity and promoting lysosomal acidification. All in all, Cur-induced autophagy is a potential molecular mechanism for ameliorating cBMSC senescence.
